FRS2 (Saccharomyces cerevisiae): relations recorded in KEGG
The pairs below are inferred automatically from reactions and complexes. Any citations are for those, not for the pair itself.

FRS2 catalyses a step that precedes the step catalysed by ARG1; FBP1.